LRRC37A3 (Homo sapiens): relations recorded in Comparative Toxicogenomics Database

LRRC37A3 is affected by 17beta-estradiol [PMID 20106945, 31614463]; BKM120 [PMID 36139627]; aflatoxin B1 [PMID 20106945]; aristolochic acid A [PMID 33212167]; benzo[a]pyrene [PMID 20106945, 24356939]; butanal [PMID 26079696]; cadmium atom [PMID 35301059]; cyclosporin A [PMID 20106945, 27989131]; mycophenolic acid [PMID 24356939]; ochratoxin A [PMID 24356939]; paracetamol [PMID 29067470]; perfluorononanoic acid [PMID 32588087]; quercetin [PMID 21632981]; sotorasib [PMID 36139627]; trametinib [PMID 36139627].